# peptidoglycan-binding protein ArfA
KEGG ortholog K16191
Symbol: arfA

Functional classification
* KEGG Orthology (KO) > Brite Hierarchies > Protein families: signaling and cellular processes > Transporters
* Transporters > Other transporters > Pores ion channels

Genes in model organisms
* Mycobacterium tuberculosis H37Rv: arfA

Cross-references
* COG: COG2885
* TC: 1.B.6.1.3

References
* Raynaud C et al. The functions of OmpATb, a pore-forming protein of Mycobacterium tuberculosis. Mol Microbiol 46:191-201 (2002) PMID:12366842
* Niederweis M. Mycobacterial porins--new channel proteins in unique outer membranes. Mol Microbiol 49:1167-77 (2003) PMID:12940978
